# PyrR - Mycobacteriaceae

Organism: Mycobacteriaceae
Source: RegPrecise 3
Regulator type: RNA regulatory element
Genomes: Mycobacterium tuberculosis H37Rv (1 genes); Mycobacterium sp. JLS (7 genes); Mycobacterium marinum M (7 genes); Mycobacterium avium 104 (7 genes); Mycobacterium smegmatis str. MC2 155 (7 genes); Mycobacterium flavescens PYR-GCK (7 genes); Mycobacterium vanbaalenii PYR-1 (7 genes); Mycobacterium abscessus ATCC 19977 (7 genes)

Regulated gene orthologs, most conserved first:
- pyrR (Uracil phosphoribosyltransferase (EC 2.4.2.9) / Pyrimidine operon regulatory protein PyrR): 8 of 8 genomes (Rv1379, Mjls_2403, MMAR_2194, MAV_3394, MSMEG_3042, Mflv_3748, Mvan_2659, MAB_2832c)
- pyrB (Aspartate carbamoyltransferase (EC 2.1.3.2)): 7 of 8 genomes (Mjls_2404, MMAR_2195, MAV_3393, MSMEG_3043, Mflv_3747, Mvan_2660, MAB_2831c)
- pyrC (Dihydroorotase (EC 3.5.2.3)): 7 of 8 genomes (Mjls_2405, MMAR_2196, MAV_3392, MSMEG_3044, Mflv_3746, Mvan_2661, MAB_2830c)
- carA (Carbamoyl-phosphate synthase small chain (EC 6.3.5.5)): 7 of 8 genomes (Mjls_2407, MMAR_2198, MAV_3390, MSMEG_3046, Mflv_3744, Mvan_2663, MAB_2828c)
- carB (Carbamoyl-phosphate synthase large chain (EC 6.3.5.5)): 7 of 8 genomes (Mjls_2408, MMAR_2199, MAV_3389, MSMEG_3047, Mflv_3743, Mvan_2664, MAB_2827c)
- pyrF (Orotidine 5'-phosphate decarboxylase (EC 4.1.1.23)): 7 of 8 genomes (Mjls_2409, MMAR_2200, MAV_3388, MSMEG_3048, Mflv_3742, Mvan_2665, MAB_2826c)

Biological process: Pyrimidine metabolism
Effector: PyrR
Regulator family: RF00515
